An enzyme class
Reactions measured:
- Acetyl-CoA + Dihydrolipoamide <-> Coenzyme A + S-Acetyldihydrolipoamide
- Pyruvate + NAD+ + Coenzyme A <-> NADH + H+ + CO2 + Acetyl-CoA

EC 2.3.1.12, dihydrolipoyllysine-residue acetyltransferase (SABIO-RK enzyme)
Other names: acetyl-CoA:enzyme N6-(dihydrolipoyl)lysine S-acetyltransferase; acetyl-CoA:dihydrolipoamide S-acetyltransferase; dihydrolipoamide S-acetyltransferase; dihydrolipoate acetyltransferase; dihydrolipoic transacetylase; dihydrolipoyl acetyltransferase; lipoate acetyltransferase; lipoate transacetylase; lipoic acetyltransferase; lipoic acid acetyltransferase; lipoic transacetylase; lipoylacetyltransferase; thioltransacetylase A; transacetylase X; enzyme-dihydrolipoyllysine:acetyl-CoA S-acetyltransferase; acetyl-CoA:enzyme 6-N-(dihydrolipoyl)lysine S-acetyltransferase
Class: Transferases > Acyltransferases > Acyltransferases